DSN1 (DSN1, MIND kinetochore complex component, homolog (S. cerevisiae))
Signalling relations curated in SPIKE. Organism: Homo sapiens.

Interacts with: ZWINT (Y2H) [PMID 17145710]